pyridine
Rattus norvegicus, Comparative Toxicogenomics Database, MeSH C023666

Pyridine results in increased activity of protein:
- Cyp2b1, Cyp2b2, Cyp2e1, Cyp3a2, Cyp3a23-3a1 (PMID 11181506)
- Alas1, Cyp1a1, Cyp1a2, Hmox1 (PMID 10413312)

Pyridine results in increased expression of mRNA:
- Cyp1a1, Hmox1 (PMID 10413312)
- Cyp3a2, Cyp3a23-3a1 (PMID 11181506)
- Cyp1a2 (PMID 10463385)
- Cyp2b1 (PMID 10215695)
- Cyp2b2 (PMID 1610360)
- Cyp2e1 (PMID 1379807)

Pyridine results in increased expression of protein:
- Cyp1a1, Cyp1a2, Hmox1 (PMID 10413312)
- Cyp2b2, Cyp3a2, Cyp3a23-3a1 (PMID 11181506)
- Cyp2b1, Cyp2e1 (PMID 10215695)

Pyridine affects the activity of protein:
- Cyp2b1, Cyp2b2 (PMID 8246169)

Interactions in context:
- INS protein affects the reaction [pyridine results in increased expression of CYP2B1 mRNA] (PMID 10215695)
- INS protein affects the reaction [pyridine results in increased expression of CYP2B1 protein] (PMID 10215695)
- pyridine promotes the reaction [ciprofibrate results in increased expression of CYP2B1 protein] (PMID 7587954)
- pyridine promotes the reaction [ciprofibrate results in increased expression of CYP2B2 protein] (PMID 7587954)
- Cycloheximide inhibits the reaction [pyridine results in increased activity of CYP2E1 protein] (PMID 1968335)
- Cycloheximide inhibits the reaction [pyridine results in increased expression of CYP2E1 protein] (PMID 1968335)
- Ditiocarb inhibits the reaction [pyridine results in increased activity of CYP2E1 protein] (PMID 9618253)
- INS protein affects the reaction [pyridine results in increased expression of CYP2E1 protein] (PMID 10215695)
- [pyridine co-treated with Methylcholanthrene] results in decreased expression of CYP2E1 mRNA (PMID 8734847)
- [pyridine co-treated with Methylcholanthrene] results in decreased expression of CYP2E1 protein (PMID 8734847)
- [pyridine co-treated with Methylcholanthrene] results in increased activity of CYP2E1 protein (PMID 8734847)
- [pyridine co-treated with Methylcholanthrene] results in increased expression of CYP2E1 protein (PMID 8734847)
- pyridine promotes the reaction [ciprofibrate results in increased expression of CYP2E1 protein] (PMID 7587954)
- pyridine promotes the reaction [CYP2E1 protein results in increased hydroxylation of 4-nitrophenol] (PMID 9618253)
- cordycepin inhibits the reaction [pyridine results in increased expression of CYP3A2 mRNA] (PMID 11181506)
- Cycloheximide inhibits the reaction [pyridine results in increased expression of CYP3A2 mRNA] (PMID 11181506)
- Dactinomycin inhibits the reaction [pyridine results in increased expression of CYP3A2 mRNA] (PMID 11181506)
- cordycepin inhibits the reaction [pyridine results in increased expression of CYP3A23-3A1 mRNA] (PMID 11181506)
- Cycloheximide inhibits the reaction [pyridine results in increased expression of CYP3A23-3A1 mRNA] (PMID 11181506)
- Dactinomycin inhibits the reaction [pyridine results in increased expression of CYP3A23-3A1 mRNA] (PMID 11181506)
- pyridine promotes the reaction [Carbon Tetrachloride results in increased expression of FOS mRNA] (PMID 8825185)
- pyridine analog binds to and results in decreased activity of GRIN2B protein (PMID 17768047)
- pyridine promotes the reaction [Carbon Tetrachloride results in increased expression of JUN mRNA] (PMID 8825185)
- Heme promotes the reaction [pyridine results in increased activity of TDO2 protein] (PMID 10413312)
